glcT regulon
Bacillus subtilis 168, SubtiWiki

transcriptional antiterminator of the ptsG-ptsH-ptsI operon

Regulator gene: transcriptional antiterminator (BglG family)
Function: control of glucose uptake
Locus: BSU_13880

Activated targets (3):
Operon ptsG-ptsH-ptsI
  - ptsG (BSU_13890), glucose permease, trigger enzyme: antitermination
  - ptsH (BSU_13900), histidine-containing phosphocarrier protein HPr of the PTS: antitermination
  - ptsI (BSU_13910), phosphotransferase system (PTS) enzyme I: antitermination
